Iron Transport Machinery of Human Cells: Players and Their Interactions
Iron Transport Machinery of Human Cells: Players and Their Interactions. Ningning Zhao, et al. Curr Top Membr. ;69:67-93. PMC3934873, F1

Holo-Tf binds TfR1 on the cell surface; the complex internalizes in endosomes, where acidification promotes iron release from Tf. Fe3+ is reduced to Fe2+ by Steap3, and then transported out of endosomes into the cytosol through DMT1 and Zip14. Both Tf and TfR1 return to the cell surface, where at neutral pH iron-depleted Tf is released from TfR1 and TfR1 is ready to bind more iron-laden Tf for another round of endocytosis. CD163 is a receptor for uptake of extracellular Hb bound to Hp. LRP/CD91 represents the pathway for uptake of heme–Hx complexes. Entocytosed heme can be further metabolized into bilirubin, Fe and carbon monoxide.

Possible Homo sapiens genes, matched automatically to the figure's text: TF, STEAP3, HP, CD163
